References for The Borrelia Porin p13 (BP-p13) Family (TC 1.B.36)
============================================================

Bárcena-Uribarri, I., M. Thein, M. Barbot, E. Sans-Serramitjana, M. Bonde, R. Mentele, F. Lottspeich, S. Bergström, and R. Benz. (2014). Study of the protein complex, pore diameter, and pore-forming activity of the Borrelia burgdorferi P13 porin. J. Biol. Chem. 289: 18614-18624.
Ostberg, Y., M. Pinne, R. Benz, P. Rosa, and S. Bergström. (2002). Elimination of channel-forming activity by insertional inactivation of the p13 gene in Borrelia burgdorferi. J. Bacteriol. 184: 6811-6819.
Pinne, M., K. Denker, E. Nilsson, R. Benz, and S. Bergström. (2006). The BBA01 protein, a member of paralog family 48 from Borrelia burgdorferi, is potentially interchangeable with the channel-forming protein P13. J. Bacteriol. 188: 4207-4217.
Pinne, M., Y. Ostberg, P. Comstedt, and S. Bergström. (2004). Molecular analysis of the channel-forming protein P13 and its paralogue family 48 from different Lyme disease Borrelia species. Microbiology 150: 549-559.